Kinetic measurements of one enzymatic reaction
Lathyrus cicera: diamine oxidase (EC 1.4.3.22). Source: Inactivation of copper-containing amine oxidases by turnover products (PMID 14686927).
  - forward direction; rate law Michaelis-Menten; pH 7.2, 25 °C; kcat/Km(Histamine) 1.3e+04 M^-1 s^-1, kcat 10.3 s^-1

Reaction: H2O + O2 + Histamine <-> NH3 + H2O2 + Imidazole-4-acetaldehyde (SABIO-RK)